Ortholog: DIRAS family, GTP-binding Ras-like 2
KEGG ortholog K07841
Symbol: DIRAS2

Functional classification:
  KEGG Orthology (KO) > Brite Hierarchies > Protein families: signaling and cellular processes > GTP-binding proteins
  GTP-binding proteins > Small (monomeric) G-proteins > Ras Family > Di-Ras [OT]

Genes in model organisms:
  Homo sapiens (human): DIRAS2
  Mus musculus (house mouse): Diras2
  Drosophila melanogaster (fruit fly): CG8500
  Caenorhabditis elegans (nematode): drn-1
  Rattus norvegicus (rat): Diras2
  Danio rerio (zebrafish): diras2

References:
  Kontani K et al. Di-Ras, a distinct subgroup of ras family GTPases with unique biochemical properties. J Biol Chem 277:41070-8 (2002) doi:10.1074/jbc.M202150200
